SMARCA5 (SNF2 related chromatin remodeling ATPase 5)
Homo sapiens, CollecTRI2

Regulator class: DNA-binding transcription factor
Content: signed links from curated resources and from text mining of abstracts (ExTRI2); counts in brackets are statements of an increase or a decrease

Activated targets (12):
- PDCD10 (programmed cell death 10): ExTRI2; PMID 32407167
- BIRC2 (baculoviral IAP repeat containing 2): ExTRI2; PMID 26666816
- IL1B (interleukin 1 beta): ExTRI2; PMID 33496909
- BCL2 (BCL2 apoptosis regulator): ExTRI2; PMID 26666816
- CDKN1A (cyclin dependent kinase inhibitor 1A): ExTRI2; PMID 25377162
- RN7SL1 (RNA component of signal recognition particle 7SL1): ExTRI2; PMID 25883140
- DNASE2B (deoxyribonuclease 2 beta): ExTRI2; PMID 27246713
- MYOD1 (myogenic differentiation 1): ExTRI2; PMID 36200826
- HSF4 (heat shock transcription factor 4): ExTRI2; PMID 27246713
- FOXG1 (forkhead box G1): ExTRI2; PMID 31680852
- IL3 (interleukin 3): ExTRI2, GEREDB (2 up, 0 down); PMID 20471682
- CDH1 (cadherin 1): ExTRI2; PMID 24586203

Repressed targets (14):
- CCND1 (cyclin D1): ExTRI2 (1 up, 1 down); PMID 26666816, 22242598
- RSF1 (remodeling and spacing factor 1): ExTRI2 (1 up, 1 down); PMID 33496909, 19190325
- DIO1 (iodothyronine deiodinase 1): ExTRI2; PMID 16917504
- MMP2 (matrix metallopeptidase 2): ExTRI2 (1 up, 1 down); PMID 25377162, 26666816
- GFAP (glial fibrillary acidic protein): ExTRI2; PMID 31272467
- WNT1 (Wnt family member 1): ExTRI2; PMID 37736721
- MERTK (MER proto-oncogene, tyrosine kinase): ExTRI2; PMID 31272467
- CCNA2 (cyclin A2): ExTRI2; PMID 25377162
- CBX1 (chromobox 1): ExTRI2; PMID 15543136
- HUWE1 (HECT, UBA and WWE domain containing E3 ubiquitin protein ligase 1): ExTRI2; PMID 26711340
- SPI1 (Spi-1 proto-oncogene): ExTRI2 (0 up, 2 down); PMID 24498324, 32197313
- F2R (coagulation factor II thrombin receptor): ExTRI2; PMID 16917504
- YWHAB (tyrosine 3-monooxygenase/tryptophan 5-monooxygenase activation protein beta): ExTRI2; PMID 33588586
- IL2 (interleukin 2): ExTRI2, GEREDB (0 up, 2 down); PMID 20471682

Targets with no sign in the literature, given a positive sign by the database's default rules (17):
- ACY1 (aminoacylase 1): ExTRI2; PMID 36807260
- BMP4 (bone morphogenetic protein 4): NTNU Curated; PMID 16169710
- CDKN1B (cyclin dependent kinase inhibitor 1B): ExTRI2; PMID 27246713
- CDKN1C (cyclin dependent kinase inhibitor 1C): ExTRI2; PMID 27246713
- CORO1A (coronin 1A): ExTRI2; PMID 27246713
- CRYBB3 (crystallin beta B3): ExTRI2; PMID 30646012
- EN1 (engrailed homeobox 1): ExTRI2; PMID 3620705
- JAG1 (jagged canonical Notch ligand 1): ExTRI2; PMID 27246713
- KLK3 (kallikrein related peptidase 3): ExTRI2; PMID 21212412
- MTOR (mechanistic target of rapamycin kinase): ExTRI2; PMID 32945237
- NFKBIA (NFKB inhibitor alpha): ExTRI2; PMID 26666816
- NME3 (NME/NM23 nucleoside diphosphate kinase 3): ExTRI2; PMID 36807260
- PRKAR2B (protein kinase cAMP-dependent type II regulatory subunit beta): ExTRI2; PMID 31919188
- PROX1 (prospero homeobox 1): ExTRI2; PMID 27246713
- SIN3A (SIN3 transcription regulator family member A): ExTRI2; PMID 18535655
- STAT3 (signal transducer and activator of transcription 3): ExTRI2; PMID 32945237
- VEGFA (vascular endothelial growth factor A): ExTRI2; PMID 30736462
